EC 1.2.1.105: 2-oxoglutarate dehydrogenase system (BRENDA) (part 6 of 6)

Cloning:
- assembly of the complex from the individually expressed components in vitro; Homo sapiens [Nemeria 2018a]
- expressed in 293 T cells; Homo sapiens [Lu 2019]
- expressed in Corynebacterium glutamicum; Corynebacterium glutamicum [Hasegawa 2008]
- expressed in PC-12 cells; Homo sapiens [Kumar 2003]
- expression in Escherichia coli; Sus scrofa, Homo sapiens [Armstrong 2014]
- FLAG-tagged enzyme expression in siah2-/- cells and siah2+/+ cells in mitochondria and, by disruption of the mitochondrial targeting sequence, in cytoplasm, in the cytoplasm the enzyme is rapidly proteasome-dependently degraded, overvexpression of hemagglutinin-labeled enzyme E2 in 293T cells; Homo sapiens [Habelhah 2004]

Purification:
- 2-oxoglutarate dehydrogenase complex; Dictyostelium discoideum, Neurospora crassa, Escherichia coli, Sus scrofa, Komagataeibacter xylinus, Acinetobacter lwoffii, Saccharomyces cerevisiae, Azotobacter vinelandii [Heckert 1989, Bessam 1989, Reed 1969, Sanadi 1969, Kornfeld 1977, Parker 1973, Hirashima 1967, Tanaka 1972, Hirabayashi 1971, Bunik 2000]
- 2-oxoglutarate dehydrogenase complex from ox heart, by PEG fractionation, ultracentrifugation, and gel filtration; Bos taurus [Strumilo 2002]
- by gel filtration; Rattus norvegicus [Bunik 2006]
- dissociation of the 2-oxoglutarate dehydrogenase complex into two fractions on a calcium phosphate gel-cellulose column in the presence of 2.5 M urea and 1% ammonium sulfate releases lipoamide dehydrogenase. The second fraction precipitates with between 0.23 and 0.40 saturation of ammonium sulfate and exhibits 2-oxoglutarate dehydrogenase and lipoate succinyltransferase activities. All three of the isolated enzymes are required to catalyze a CoA and NAD-linked oxidation of 2-oxoglutarate; Sus scrofa [Koike 1971]
- partially purified from skeletal muscle of euthermic and hibernating ground squirrels; Urocitellus richardsonii [Green 2020]
- purification procedure for the 2-oxoglutarate dehydrogenase and the pyruvate dehydrogenase complexes from mitochondria. After fractionated precipitations with polyethylene glycol, elimination of thiol proteins, and gel-filtration chromatography, the resulting preparations contain both activities. Covalent chromatography on thiol-activated Sepharose CL-4B allows the specific binding of the 2-oxoglutarate dehydrogenase complex activity in the presence of 2-oxoglutarate, the pyruvate dehydrogenase complex activity is retained in the presence of pyruvate; Neurospora crassa [Mareck 1986]

Renaturation:
- purification from either membrane or soluble matrix fractions results in the increasing dependence of the activity on the addition of dihydrolipoamide dehydrogenase E3; Solanum tuberosum [Millar 1999]

Application:
- alpha-ketoglutarate-involving reactions belong to the backbone of high-flux reactions, which is rather conserved in evolution; Escherichia coli [Gibson 2005]
- in post-mortem mice brain samples the activity is quickly lost, whereas the activity of another TPP-dependent enzyme, PDH, remains unalterd for at least 24 h; Mus musculus [Tretter 2005]
- analysis sensitive and rapid assay procedures for human mitochondrial the pyruvate dehydrogenase (PDH) complex, the 2-oxoglutarate dehydrogenase (OGDH) complex and their 5 component enzymes, for use with crude tissue extracts; Homo sapiens [Koike 2001]
- medicine (KGDHC is diminished in brains from patients with Alzheimers's disease, Parkinson's disease, Huntington's disease, Wernicke-Korskoff disease, and progressive supranuclear palsy, not diminished in brains of patients that died with schizophrenia, reduced KDGDHC may be a better indicator of the primary reactive oxygen species action than commonly used measures of oxidative stress); Homo sapiens [Gibson 2005]
- medicine (altered in the post-mortem substantia nigra samples from patients suffering from Parkinson's disease, decreased activity in the brain of Alzheimer's disease patients, involving regions affected by the disease as well as regions that remain normal, reduced activity or increased vulnerability to oxidative stress in fibroblasts from patients with presenlilin-1 mutation); Homo sapiens [Tretter 2005]
- medicine (hypochlorous acid and chloramines have the potential to inactivate KGDHC, a major target in neurodegeneration); Sus scrofa [Jeitner 2005]
- medicine (hypochlorous acid and chloramines have the potential to inactivate KGDHC, a major target in neurodegeneration, without significant loss of cellular viability); Mus musculus [Jeitner 2005]
- medicine (key regulatory branch points of mitochondrial metabolism are targets of a cellular derivative of phytanic acid, decreased activity of the complexes may contribute to neurological symptoms upon accumulation of phytanic acid in Refsum disease); Rattus norvegicus [Bunik 2006]
- medicine (loss of KGDHC activity resulting from the lack of thiamine diphosphate coenzyme may lead to oxidative stress and to neuronal death both directly and by predisposing to other insults); Rattus norvegicus [Gibson 2005]
- medicine (plays a role in neurodegenerative diseases); Rattus norvegicus [Tretter 2005]
- medicine (potential of succinyl phosphonate esters for modeling the biochemical and pathophysiological consequences of reduced KGDHC activity in brain diseases); Mus musculus [Santos 2006]
- medicine (succinyl phosphonate and its esters may be useful in studying the effects of reduced KGDHC activity on neuronal and brain function); Homo sapiens, Bos taurus [Bunik 2005]
- medicine (susceptibility of KGDHC to inactivation in kidney cells exposed to cisplatin metabolites my be due to the proximity of mitochondrial aspartate aminotransferase to KGDHC in mitochondria, mitochondrial aspartate aminotransferase may catalyze a beta-lyase reaction with the cisplatin-cysteine S-conjugate, converting cisplatin to a toxicant); Sus scrofa [Zhang 2006]
- synthesis (expression of the structural genes for all three subunits of the Escherichia coli 2-oxoglutarate dehydrogenase complex in Saccharomyces cerevisiae. The Escherichia coli lipoic-acid scavenging enzyme is coexpressed to enable cytosolic lipoylation of the complex, which is required for its enzymatic activity. In vivo cytosolic activity of the complex is tested byconstructing a reporter strain in which the essential metabolite 5-aminolevulinic acid can only be synthetized from cytosolic, and not mitochondrial, succinyl-CoA. In the resulting strain, complementation of 5-aminolevulinic acid auxotrophy depends on activation of the 2-oxoglutarate dehydrogenase complex by lipoic acid addition); Escherichia coli [Baldi 2019]

Names used:
- enzyme is part of the alpha-ketoglutarate dehydrogenase complex KGDHC; Homo sapiens [Huang 2003]
- 2-OGDH2; Arabidopsis thaliana [Condori-Apfata 2019]
- 2-oxoglutarate dehydrogenase; Escherichia coli, Geobacillus stearothermophilus, Pseudomonas putida, Azotobacter vinelandii, Rattus norvegicus, Corynebacterium glutamicum, Homo sapiens [Perham 2002, Bunik 2006, Hasegawa 2008, Bunik 2008, Lu 2019]
- 2-oxoglutarate dehydrogenase complex; Homo sapiens, Bos taurus, Rattus norvegicus [Habelhah 2004, Strumilo 2002, Bunik 2006, Tsepkova 2017]
- 2-oxoglutarate dehydrogenase complex (tricarboxylic acid cycle multienzyme); Solanum tuberosum [Araujo 2008]
- alpha-KDE2; Trypanosoma brucei [Sykes 2013]
- alpha-ketoglutarate dehydrogenase; Homo sapiens, Mus musculus, Rattus norvegicus, Saccharomyces cerevisiae, Bos taurus, Mesocricetus auratus, Sus scrofa [Kumar 2003, Waagepetersen 2006, Santos 2006, Gibson 2005, Tretter 2005, Applegate 2008]
- alpha-ketoglutarate dehydrogenase complex; Homo sapiens, Mus musculus, Sus scrofa, Bos taurus, Escherichia coli, Rattus norvegicus, Solanum tuberosum, Columba livia, Bison bison, Saccharomyces cerevisiae, Mesocricetus auratus [Habelhah 2004, Jeitner 2005, Bunik 2005, Zhang 2006, Strumilo 2005, Waagepetersen 2006, Santos 2006, Gibson 2005, Shi 2008, Shi 2009, Pankotai 2009, Zuendorf 2009]
- alpha-ketoglutarate dehydrogenase complex (enzyme in complex with pyruvate dehydrogenase); Rattus norvegicus [Jiang 2002]
- alpha-KGDH; Mus musculus, Homo sapiens, Rattus norvegicus, Sus scrofa [Tretter 2005]
- At3g55410; Arabidopsis thaliana [Condori-Apfata 2019]
- At5g65750; Arabidopsis thaliana [Condori-Apfata 2019]
- DHTKD1; Homo sapiens [Nemeria 2018b]
- DHTKD1 (2-oxoglutarate dehydrogenase-like hypothetical protein); Homo sapiens [Bunik 2008]
- dihydrolipoyl succinyltransferase E2 (part of the multisubunit alpha-ketoglutarate dehydrogenase complex); Trypanosoma brucei [Sykes 2013]
- E1a; Homo sapiens [Nemeria 2018b]
- E1k; Mus musculus, Homo sapiens, Rattus norvegicus, Saccharomyces cerevisiae, Bos taurus, Mesocricetus auratus [Santos 2006, Gibson 2005, Shi 2009, Gibson 2015]
- E1o; Rattus norvegicus, Geobacillus stearothermophilus, Homo sapiens [Bunik 2006, Bunik 2008, Nemeria 2017]
- E2 (component of the 2-oxo acid dehydrogenase multienzyme complex); Escherichia coli, Geobacillus stearothermophilus, Pseudomonas putida, Azotobacter vinelandii [Perham 2002]
- KGDH; Mus musculus [Gibson 2015]
- KGDH (KGDH is a multienzyme complex that consists of multiple copies of three subunits: E1 (alpha-ketoacid decarboxylase), E2(dihydrolipoyl transacetylase), and E3 (dihydrolipoamide dehydrogenase)); Rattus norvegicus [Applegate 2008]
- KGDHC; Mus musculus, Homo sapiens, Sus scrofa, Bos taurus, Escherichia coli, Rattus norvegicus, Solanum tuberosum, Columba livia, Bison bison, Saccharomyces cerevisiae, Mesocricetus auratus [Jeitner 2005, Bunik 2005, Zhang 2006, Strumilo 2005, Waagepetersen 2006, Santos 2006, Gibson 2005, Shi 2008, Shi 2009, Pankotai 2009, Zuendorf 2009]
- MPA24.10 (gene name, cf. EC 1.2.4.2); Arabidopsis thaliana [Condori-Apfata 2019]
- ODGH; Sus scrofa, Homo sapiens [Armstrong 2014]
- ODGH1; Arabidopsis thaliana [Condori-Apfata 2019]
- ODGH2; Arabidopsis thaliana [Condori-Apfata 2019]
- ODH; Corynebacterium glutamicum [Hasegawa 2008]
- OGDC; Bos taurus [Strumilo 2002]
- OGDH; Escherichia coli, Geobacillus stearothermophilus, Pseudomonas putida, Azotobacter vinelandii, Homo sapiens [Perham 2002, Lu 2019]
- OGDH (cf. EC 1.2.4.2); Homo sapiens [Nemeria 2017, Nemeria 2018b]
- OGDHC; Rattus norvegicus, Arabidopsis thaliana [Araujo 2013, Tsepkova 2017]
- OGDHL (2-oxoglutarate dehydrogenase-like hypothetical protein); Homo sapiens [Bunik 2008]
- OGHDC-E2 (component of the 2-oxoglutarate dehydrogenase multienzyme complex); Homo sapiens [Habelhah 2004]
- PDHC (enzyme in complex with alpha-ketoglutarate dehydrogenase); Rattus norvegicus [Jiang 2002]
- SucA; Escherichia coli [Shim 2011]
- SucB; Escherichia coli [Knapp 1998]

KM (mM):
- 0.076 2-oxoglutarate 2-oxoglutarate dehydrogenase complex; [Brevibacterium] flavum [Shiio 1980]
- 0.08 2-oxoglutarate 2-oxoglutarate dehydrogenase complex; [Brevibacterium] flavum [Shiio 1980]

pH Optimum:
- 7.5 7.7 2-oxoglutarate dehydrogenase complex; [Brevibacterium] flavum [Shiio 1980]

pH Range:
- 6.5 8.5 pH 6.5: about 60% of maximal activity, pH 8.5: about 30% of maximal activity, 2-oxoglutarate dehydrogenase complex; [Brevibacterium] flavum [Shiio 1980]

References:
[Heckert 1989] Heckert, L.L.; Butler, M.H.; Reimers, J.M.; Albe, K.R.; Wright, B.E. Purification and characterization of the 2-oxoglutarate dehydrogenase complex from Dictyostelium discoideum (1989), J. Gen. Microbiol., 135, 155-161.
[Bessam 1989] Bessam, H.; Mareck, A.M.; Foucher, B. Neurospora crassa alpha-ketoglutarate dehydrogenase complex: description, resolution of components and catalytic properties (1989), Biochim. Biophys. Acta, 990, 66-72.
[Reed 1969] Reed, L.J.; Mukherjee, B.B. alpha-Ketoglutarate dehydrogenase complex from Escherichia coli (1969), Methods Enzymol., 13, 55-61.
[Sanadi 1969] Sanadi, D.R. alpha-Ketoglutarate dehydrogenase from pig heart (1969), Methods Enzymol., 13, 52-55.
[Shiio 1980] Shiio, I.; Ujigawa-Takeda, U. Presence and regulation of alphe-ketoglutarate dehydrogenase complex in a glutamate-producing bacterium Brevibacterium flavum (1980), Agric. Biol. Chem., 44, 1897-1904.
[Kornfeld 1977] Kornfeld, S.; Benziman, M.; Milner, Y. alpha-Ketoglutarate dehydrogenase complex of Acetobacter xylinum. Purification and regulatory properties (1977), J. Biol. Chem., 252, 2940-2947.
[Parker 1973] Parker, M.G.; Weitzman, P.D.J. The purification and regulatory properties of alpha-oxoglutarate dehydrogenase from Acinetobacter lwoffi (1973), Biochem. J., 135, 215-223.
[Hirashima 1967] Hirashima, M.; Hayakawa, T.; Koike, M. Mammalian alpha-keto acid dehydrogenase complexes. II. An improved procedure for the preparation of 2-oxoglutarate dehydrogenase complex from pig heart muscle (1967), J. Biol. Chem., 242, 902-907.
[Tanaka 1972] Tanaka, N.; Koike, K.; Hamada, M.; Otsuka, K.; Suematsu, T.; Koike, M. Mammalian alpha-keto acid dehydrogenase complexes. VII. Resolution and reconstitution of the pig heart 2-oxoglutarate dehydrogenase complex (1972), J. Biol. Chem., 247, 4043-4049.
[Hirabayashi 1971] Hirabayashi, T.; Harada, T. Isolation and properties of alpha-ketoglutarate dehydrogenase complex from bakers yeast (Saccharomyces cerevisiae) (1971), Biochem. Biophys. Res. Commun., 45, 1369-1375.
[Bunik 2000] Bunik, V.; Westphal, A.H.; de Kok, A. Kinetic properties of the 2-oxoglutarate dehydrogenase complex from Azotobacter vinelandii evidence for the formation of a precatalytic complex with 2-oxoglutarate (2000), Eur. J. Biochem., 267, 3583-3591.
[Perham 2002] Perham, R.N.; Jones, D.D.; Chauhan, H.J.; Howard, M.J. Substrate channeling in 2-oxo acid dehydrogenase multienzyme complexes (2002), Biochem. Soc. Trans., 30, 47-51.
[Huang 2003] Huang, H.M.; Zhang, H.; Xu, H.; Gibson, G.E. Inhibition of the alpha-ketoglutarate dehydrogenase complex alters mitochondrial function and cellular calcium regulation (2003), Biochim. Biophys. Acta, 1637, 119-126.
[Jiang 2002] Jiang, X.R.; Dryhurst, G. Inhibition of the alpha-ketoglutarate dehydrogenase and pyruvate dehydrogenase complexes by a putative aberrant metabolite of serotonin, tryptamine-4,5-dione (2002), Chem. Res. Toxicol., 15, 1242-1247.
[Kumar 2003] Kumar, M.J.; Nicholls, D.G.; Andersen, J.K. Oxidative alpha-ketoglutarate dehydrogenase inhibition via subtle elevations in monoamine oxidase B levels results in loss of spare respiratory capacity: implications for Parkinson's disease (2003), J. Biol. Chem., 278, 46432-46439.
[Habelhah 2004] Habelhah, H.; Laine, A.; Erdjument-Bromage, H.; Tempst, P.; Gershwin, M.E.; Bowtell, D.D.; Ronai, Z. Regulation of 2-oxoglutarate (alpha-ketoglutarate) dehydrogenase stability by the RING finger ubiquitin ligase Siah (2004), J. Biol. Chem., 279, 53782-53788.
[Strumilo 2002] Strumilo, S.; Czygier, M.; Kondracikowska, J.; Dobrzyn, P.; Czerniecki, J. Kinetic and spectral investigation of allosteric interaction of coenzymes with 2-oxo acid dehydrogenase complexes (2002), J. Mol. Struct., 614, 221-226.
[Jeitner 2005] Jeitner, T.M.; Xu, H.; Gibson, G.E. Inhibition of the alpha-ketoglutarate dehydrogenase complex by the myeloperoxidase products, hypochlorous acid and mono-N-chloramine (2005), J. Neurochem., 92, 302-310.
[Bunik 2005] Bunik, V.I.; Denton, T.T.; Xu, H.; Thompson, C.M.; Cooper, A.J.; Gibson, G.E. Phosphonate analogues of alpha-ketoglutarate inhibit the activity of the alpha-ketoglutarate dehydrogenase complex isolated from brain and in cultured cells (2005), Biochemistry, 44, 10552-10561.
[Zhang 2006] Zhang, L.; Cooper, A.J.; Krasnikov, B.F.; Xu, H.; Bubber, P.; Pinto, J.T.; Gibson, G.E.; Hanigan, M.H. Cisplatin-induced toxicity is associated with platinum deposition in mouse kidney mitochondria in vivo and with selective inactivation of the alpha-ketoglutarate dehydrogenase complex in LLC-PK1 cells (2006), Biochemistry, 45, 8959-8971.
[Strumilo 2005] Strumilo, S. Short-term regulation of the alpha-ketoglutarate dehydrogenase complex by energy-linked and some other effectors (2005), Biochemistry, 70, 726-729.
[Bunik 2006] Bunik, V.I.; Raddatz, G.; Wanders, R.J.; Reiser, G. Brain pyruvate and 2-oxoglutarate dehydrogenase complexes are mitochondrial targets of the CoA ester of the Refsum disease marker phytanic acid (2006), FEBS Lett., 580, 3551-3557.
[Waagepetersen 2006] Waagepetersen, H.S.; Hansen, G.H.; Fenger, K.; Lindsay, J.G.; Gibson, G.; Schousboe, A. Cellular mitochondrial heterogeneity in cultured astrocytes as demonstrated by immunogold labeling of alpha-ketoglutarate dehydrogenase (2006), Glia, 53, 225-231.
[Santos 2006] Santos, S.S.; Gibson, G.E.; Cooper, A.J.; Denton, T.T.; Thompson, C.M.; Bunik, V.I.; Alves, P.M.; Sonnewald, U. Inhibitors of the alpha-ketoglutarate dehydrogenase complex alter [1-13C]glucose and [U-13C]glutamate metabolism in cerebellar granule neurons (2006), J. Neurosci. Res., 83, 450-458.
[Gibson 2005] Gibson, G.E.; Blass, J.P.; Beal, M.F.; Bunik, V. The alpha-ketoglutarate-dehydrogenase complex: a mediator between mitochondria and oxidative stress in neurodegeneration (2005), Mol. Neurobiol., 31, 43-63.
[Tretter 2005] Tretter, L.; Adam-Vizi, V. alpha-Ketoglutarate dehydrogenase: a target and generator of oxidative stress (2005), Philos. Trans. R. Soc. Lond. B Biol. Sci., 360, 2335-2345.
[Applegate 2008] Applegate, M.A.; Humphries, K.M.; Szweda, L.I. Reversible inhibition of alpha-ketoglutarate dehydrogenase by hydrogen peroxide: glutathionylation and protection of lipoic acid (2008), Biochemistry, 47, 473-478.
[Shi 2008] Shi, Q.; Xu, H.; Kleinman, W.A.; Gibson, G.E. Novel functions of the alpha-ketoglutarate dehydrogenase complex may mediate diverse oxidant-induced changes in mitochondrial enzymes associated with Alzheimers disease (2008), Biochim. Biophys. Acta, 1782, 229-238.
[Hasegawa 2008] Hasegawa, T.; Hashimoto, K.; Kawasaki, H.; Nakamatsu, T. Changes in enzyme activities at the pyruvate node in glutamate-overproducing Corynebacterium glutamicum (2008), J. Biosci. Bioeng., 105, 12-19.
[Bunik 2008] Bunik, V.I.; Degtyarev, D. Structure-function relationships in the 2-oxo acid dehydrogenase family: substrate-specific signatures and functional predictions for the 2-oxoglutarate dehydrogenase-like proteins (2008), Proteins, 71, 874-890.
[Shi 2009] Shi, Q.; Risa, O.; Sonnewald, U.; Gibson, G.E. Mild reduction in the activity of the alpha-ketoglutarate dehydrogenase complex elevates GABA shunt and glycolysis (2009), J. Neurochem., 109 Suppl 1, 214-221.
[Pankotai 2009] Pankotai, E.; Lacza, Z.; Muranyi, M.; Szabo, C. Intra-mitochondrial poly(ADP-ribosyl)ation: potential role for alpha-ketoglutarate dehydrogenase (2009), Mitochondrion, 9, 159-164.
[Zuendorf 2009] Zuendorf, G.; Kahlert, S.; Bunik, V.I.; Reiser, G. alpha-Ketoglutarate dehydrogenase contributes to production of reactive oxygen species in glutamate-stimulated hippocampal neurons in situ (2009), Neuroscience, 158, 610-616.
[Araujo 2008] Araujo, W.L.; Nunes-Nesi, A.; Trenkamp, S.; Bunik, V.I.; Fernie, A.R. Inhibition of 2-oxoglutarate dehydrogenase in potato tuber suggests the enzyme is limiting for respiration and confirms its importance in nitrogen assimilation, (2008), Plant Physiol., 148, 1782-1796.
[Sykes 2013] Sykes, S.E.; Hajduk, S.L. Dual functions of alpha-ketoglutarate dehydrogenase E2 in the Krebs cycle and mitochondrial DNA inheritance in Trypanosoma brucei (2013), Eukaryot. Cell, 12, 78-90.
[Gibson 2015] Gibson, G.E.; Xu, H.; Chen, H.L.; Chen, W.; Denton, T.T.; Zhang, S. alpha-Ketoglutarate dehydrogenase complex-dependent succinylation of proteins in neurons and neuronal cell lines (2015), J. Neurochem., 134, 86-96.
[Araujo 2013] Araujo, W.L.; Trofimova, L.; Mkrtchyan, G.; Steinhauser, D.; Krall, L.; Graf, A.; Fernie, A.R.; Bunik, V.I. On the role of the mitochondrial 2-oxoglutarate dehydrogenase complex in amino acid metabolism (2013), Amino Acids, 44, 683-700 .
[Millar 1999] Millar, A.H.; Hill, S.A.; Leaver, C.J. Plant mitochondrial 2-oxoglutarate dehydrogenase complex purification and characterization in potato (1999), Biochem. J., 343 Pt 2, 327-334 .
[Armstrong 2014] Armstrong, C.T.; Anderson, J.L.; Denton, R.M. Studies on the regulation of the human E1 subunit of the 2-oxoglutarate dehydrogenase complex, including the identification of a novel calcium-binding site (2014), Biochem. J., 459, 369-381 .
[Shim 2011] Shim, d.a. .J.; Nemeria, N.S.; Balakrishnan, A.; Patel, H.; Song, J.; Wang, J.; Jordan, F.; Farinas, E.T. Assignment of function to histidines 260 and 298 by engineering the E1 component of the Escherichia coli 2-oxoglutarate dehydrogenase complex; substitutions that lead to acceptance of substrates lacking the 5-carboxyl group (2011), Biochemistry, 50, 7705-7709 .
[Nemeria 2018a] Nemeria, N.S.; Gerfen, G.; Yang, L.; Zhang, X.; Jordan, F. Evidence for functional and regulatory cross-talk between the tricarboxylic acid cycle 2-oxoglutarate dehydrogenase complex and 2-oxoadipate dehydrogenase on the L-lysine, L-hydroxylysine and L-tryptophan degradation pathways from studies in vitro (2018), Biochim. Biophys. Acta Bioenerg., 1859, 932-939 .
[Mareck 1986] Mareck, A.; Bessam, H.; Delattre, P.; Foucher, B. Purification of the 2-oxoglutarate dehydrogenase and pyruvate dehydrogenase complexes of Neurospora crassa mitochondria (1986), Biochimie, 68, 1175-1180 .
[Nemeria 2017] Nemeria, N.S.; Gerfen, G.; Guevara, E.; Nareddy, P.R.; Szostak, M.; Jordan, F. The human Krebs cycle 2-oxoglutarate dehydrogenase complex creates an additional source of superoxide/hydrogen peroxide from 2-oxoadipate as alternative substrate (2017), Free Radic. Biol. Med., 108, 644-654 .
[Koike 1971] Koike, K.; Tanaka, N.; Hamada, M.; Otsuka, K.; Suematsu, T.; Koike, M. Resolution and reconstitution of pig heart 2-oxoglutarate dehydrogenase complex (1971), J. Biochem., 69, 1143-1147 .
[Koike 2001] Koike, K. Human pyruvate and 2-oxoglutarate dehydrogenase complexes Tissue-specific expression (2001), J. Clin. Biochem. Nutr., 30, 67-77 .
[Knapp 1998] Knapp, J.E.; Mitchell, D.T.; Yazdi, M.A.; Ernst, S.R.; Reed, L.J.; Hackert, M.L. Crystal structure of the truncated cubic core component of the Escherichia coli 2-oxoglutarate dehydrogenase multienzyme complex (1998), J. Mol. Biol., 280, 655-668 .
[Condori-Apfata 2019] Condori-Apfata, J.A.; Batista-Silva, W.; Medeiros, D.B.; Vargas, J.R.; Valente, L.M.L.; Heyneke, E.; Perez-Diaz, J.L.; Fernie, A.R.; Araujo, W.L.; Nunes-Nesi, A. The Arabidopsis E1 subunit of the 2-oxoglutarate dehydrogenase complex modulates plant growth and seed production (2019), Plant Mol. Biol., 101, 183-202 .
[Tsepkova 2017] Tsepkova, P.M.; Artiukhov, A.V.; Boyko, A.I.; Aleshin, V.A.; Mkrtchyan, G.V.; Zvyagintseva, M.A.; Ryabov, S.I.; Ksenofontov, A.L.; Baratova, L.A.; Graf, A.V.; Bunik, V.I. Thiamine induces long-term changes in amino acid profiles and activities of 2-oxoglutarate and 2-oxoadipate dehydrogenases in rat brain (2017), Biochemistry, 82, 723-736 .
[Green 2020] Green, S.R.; Storey, K.B. Regulation of the alpha-ketoglutarate dehydrogenasecomplex during hibernation in a small mammal, the Richardsons ground squirrel (Urocitellus richardsonii) (2020), Biochim. Biophys. Acta Proteins Proteom., 1868, 140448 .
[Lu 2019] Lu, X.; Yang, P.; Zhao, X.; Jiang, M.; Hu, S.; Ouyang, Y.; Zeng, L.; Wu, J. OGDH mediates the inhibition of SIRT5 on cell proliferation and migration of gastric cancer (2019), Exp. Cell Res., 382, 111483 .
[Nemeria 2018b] Nemeria, N.S.; Gerfen, G.; Nareddy, P.R.; Yang, L.; Zhang, X.; Szostak, M.; Jordan, F. The mitochondrial 2-oxoadipate and 2-oxoglutarate dehydrogenase complexes share their E2 and E3 components for their function and both generate reactive oxygen species (2018), Free Radic. Biol. Med., 115, 136-145 .
[Baldi 2019] Baldi, N.; Dykstra, J.C.; Luttik, M.A.H.; Pabst, M.; Wu, L.; Benjamin, K.R.; Vente, A.; Pronk, J.T.; Mans, R. Functional expression of a bacterial alpha-ketoglutarate dehydrogenase in the cytosol of Saccharomyces cerevisiae (2019), Metab. Eng., 56, 190-197 .